Cbx8 (MGI:MGI:1353589)
Organism: Mus musculus
Type: Gene Ontology causal activity model

Annotated activities:
- Cbx8 acts causally upstream of or within heterochromatin formation [sequence similarity: PMID 10721694]
- Cbx8 has protein binding; input Rnf2 [physical interaction: PMID 16359901]
- Cbx8 has protein binding; input Ring1 [physical interaction: PMID 16359901]
- Cbx8 has protein binding; input Bmi1 [physical interaction: PMID 16359901]
- Cbx8 has ubiquitin-protein transferase activator activity [direct assay: PMID 16359901]
Other statements:
- Cbx8 (located in nucleus) [direct assay: PMID 19796622]
- Cbx8 (part of PRC1 complex) [direct assay: PMID 16359901]